Aromatic Acid Breakdown in Escherichia coli 'BL21-Gold(DE3)pLysS AG'
Subsystem of iECBD_1354, a genome-scale metabolic model of Escherichia coli 'BL21-Gold(DE3)pLysS AG'. It holds 8 reactions and 10 genes.

- 3,4-Dihydroxyphenylacetaldehyde + H2O + NAD+ -> 3-4-Dihydroxyphenylacetate + 2 H+ + NADH in the cytosol. Aldehyde dehydrogenase  3 4 dihydroxyphenylacetaldehyde  NAD (EC 1.2.1.5, 1.2.1.29, 1.2.1.3), encoded by ECBD_2238. KEGG R03300; MetaNetX MNXR94831.
- 4 Hydroxy 3 Nitro Phenylacetaldehyde + H2O + NAD+ -> 4 Hydroxy 3 Nitro Phenylacetic acid + 2 H+ + NADH in the cytosol. Aldehyde dehydrogenase  4 hydroxy 3 nitrophenylacetaldehyde  NAD, encoded by ECBD_2238. Rhea 35151, 35153; MetaNetX MNXR95002.
- 3 Hydroxyphenylacetic acid [periplasm] + H+ [periplasm] -> 3 Hydroxyphenylacetic acid [cytosol] + H+ [cytosol]. HPA permease, encoded by ECBD_3672. MetaNetX MNXR94898.
- 3 Hydroxyphenylacetic acid + H+ + NADH + O2 -> 3-4-Dihydroxyphenylacetate + H2O + NAD+ in the cytosol. HPA monooxygenase (EC 1.14.14.9, 1.14.13.3), encoded by ECBD_3675 and ECBD_3674. KEGG R03299; MetaNetX MNXR94899.
- Phenylacetic acid [extracellular space] <-> Phenylacetic acid [periplasm]. Phenylacetic acid transport via outer membrane porin, encoded by ECBD_3378 or ECBD_2666 or ECBD_2247 or ompC. MetaNetX MNXR102320.
- 5-Carboxy-2-oxohept-3-enedioate -> 2-Hydroxyhepta-2-4-dienedioate + CO2 in the cytosol. OPET decarboxylase, encoded by ECBD_3666. MetaNetX MNXR142617.
- 3 Nitrotyramine + H2O + O2 -> 4 Hydroxy 3 Nitro Phenylacetaldehyde + Hydrogen peroxide + Ammonium in the periplasm. 3 Nitrotyramine oxygen oxidoreductase deaminating  flavin containing   periplasm, encoded by tynA. Rhea 35107, 35108; MetaNetX MNXR94937.
- 4-Hydroxyphenylacetaldehyde + H2O + NAD+ -> 4-Hydroxyphenylacetate + 2 H+ + NADH in the cytosol. Aldehyde dehydrogenase  4 hydroxyphenylacetaldehyde  NAD (EC 1.2.1.53), encoded by ECBD_2238. MetaNetX MNXR95004.

Genes: ECBD_2238, ECBD_3672, ECBD_3378, ECBD_2666, ECBD_2247, ompC, ECBD_3675, ECBD_3674, ECBD_3666, tynA